A KEGG ortholog group

Diseases:
* Infection-induced acute encephalopathy (H02536)

Functional classification:
* KEGG Orthology (KO) > Brite Hierarchies > Protein families: genetic information processing > Ribosome biogenesis
* KEGG Orthology (KO) > Brite Hierarchies > RNA family > Non-coding RNAs
* Ribosome biogenesis > Related small nucleolar RNAs > Box H/ACA snoRNAs > SnoRNAs act as guides for pseudouridynation
* Non-coding RNAs > Small nucleolar RNA

The ortholog described above: small nucleolar RNA SNORA31
KEGG ortholog K26336
Symbol: SNORA31, ACA31

Genes in model organisms:
* Homo sapiens (human): SNORA31B, 124900204, 124900240, 124900349, 124900434, 124900435, SNORA31
* Mus musculus (house mouse): Snora31, Gm24240, Gm24165
* Rattus norvegicus (rat): Snora31, 120098359, 120099451, 120100351, Snora31b

References:
* Kiss AM et al. Human box H/ACA pseudouridylation guide RNA machinery. Mol Cell Biol 24:5797-807 (2004) doi:10.1128/MCB.24.13.5797-5807.2004
